The Na+/H+ Antiporter-E (NhaE) Family (TC 2.A.111)

Transporter Classification Database family. Class 2: Electrochemical Potential-driven Transporters; subclass 2.A: Porters (uniporters, symporters, antiporters). Superfamily: IT Superfamily.

The NhaH family is a constituent of the IT superfamily (Lolkema and Slotboom 2003; Prakash et al. 2003; Rabus et al. 1999). It is the st321/AitJ family of Lolkema and Slotboom (2003). It consists of proteins from Gram-negative bacteria (e.g., Leptospira, Azotobacter, Neisseria, Ralstonia, Chlorobium and Rhizobial species). The proteins are of about 480 aas with 12-14 putative TMSs.

An open reading frame from the genome of Neisseria meningitidis displaying similarity with the NhaE type of Na+/H+ antiporters was expressed in E. coli and characterized for sodium transport ability. The N. meningitidis antiporter (NmNhaE) was able to complement an E. coli strain devoid of Na+/H+ antiporters (KNabc) with respect to the ability to grow in the presence of high concentrations of NaCl or LiCl. Ion transport assays in everted vesicles prepared from the KNabc strain expressing NmNhaE from a plasmid confirmed its ability to translocate Na+ and Li+ (Sousa et al. 2013).

The generalized reaction catalyzed by NhaE is,

Na+ or Li+ (in) + H+ (out) ⇌ Na+ or Li+ (out) + H+ (in)